Caption: VICTOR trial schema VICTOR trial schema showing the patient pathway highlighting treatment decisions depending on disease status. #, cycles; CR, complete remission/response; DA, daunorubicin; DAGO, daunorubicin, cytarabine and gemtuzumab ozogamicin; FLAG-IDA, fludarabine, cytarabine and idarubicin; HIDAC, high-dose cytarabine; LDAC, low-dose cytarabine; MRD, minimal residual disease; R, randomisation; VEN, venetoclax
Paper: Venetoclax combined with low dose cytarabine compared to standard of care intensive chemotherapy for the treatment of favourable risk adult acute myeloid leukaemia (VICTOR): Study protocol for an international, open-label, multicentre, molecularly-guided randomised, phase II trial. Richard Dillon, et al. BMC Cancer. 2022;22:1174. PMC9664612, F1
Pathway figure: Venetoclax combined with low dose cytarabine for the treatment of favourable risk adult acute myeloid leukaemia
